EC 3.4.21.62: Subtilisin (BRENDA) (part 4 of 11)
Reaction: Hydrolysis of proteins with broad specificity for peptide bonds, and a preference for a large uncharged residue in P1. Hydrolyses peptide amides
pH optimum in Bacillus licheniformis: 7.5 [Doswald 1994, Ricks 1992]; 7.5 (.8.5) [Doswald 1994]; 8 [Nakashima 2006]; 7.5 (assay at) [Falcioni 2010, Despotovic 2013, Abdizadeh 2015]; 7 (assay at) [Boeriu 2010]; 8 (assay at) [Fuchita 2012]; 7.8 (transacylation reaction at) [Dorau 2018]
pH range in Bacillus licheniformis: 6.5-8.5 [Castillo 2006]
Temperature optimum in Bacillus licheniformis: 40 °C [Doswald 1994]; 25 °C [Ricks 1992]; 67 native subtilisin and its modified counterparts [Srimathi 2006]; 40 °C (assay at) [Falcioni 2010]; 30 °C (assay at) [Boeriu 2010, Despotovic 2013]; 60 °C [Fuchita 2012]; 23-25 °C (transacylation reaction at) [Dorau 2018]
Temperature range in Bacillus licheniformis: thermophilic [Almog 2008]; 15-65 °C (activity range, profile overview) [Fuchita 2012]
pI in Bacillus licheniformis: 9.4 (subtilisin Carlsberg) [Zacharis 1999]
Storage in Bacillus licheniformis: -20°C [Shah 2007]; effect of one year storage on activity and selectivity of 23 different Alcalase preparations in the kinetic resolution of racemic N-tert-butyloxycarbonylphenylalanine ethyl thioester with benzylamine, overview [Falus 2016]
Organic solvents in Bacillus licheniformis: acetonitrile (flexibility of subtilisin Carlsberg decreases during prolonged storage. Is more flexible in acetonitrile than in 1,4-dioxane) [Fasoli 2009]; dioxane (in 1,4-dioxane, flexibility of subtilisin Carlsberg decreases during prolonged storage: incubation of lyophilized enzyme for a maximum of 96 h (4 days) in 1,4-dioxane, a solvent in which this enzyme is most active and enantioselective, shows a decrease in the rate of exchange of both fast and slow exchanging protons) [Fasoli 2009]
Crystal structure in Bacillus licheniformis: subtilisin DY in a 1:1 complex with the synthetic inhibitor N-benzyloxycarbonyl-Ala-Pro-Phe-chloromethyl ketone, space group P2(1)2(1)2(1), unit cell dimensions of a = 5.28 nm, b = 7.27 nm and c = 5.98 nm [Eschenburg 1998]; trans-cinnamoyl-subtilisin, space group P2(1)2(1)2(1), unit cell dimensions in H2O a = 77.0, b = 55.0, c = 53.6, unit cell dimensions in acetonitrilea = 76.4 A, b = 55.3 A and c = 52.8 A [Schmitke 1998]; by the batch method from buffer solution saturated with Na2SO4 ca. 13% (w/v) as precipitant. Placement of several Cs+ and Cl- ions in crystals of subtilisin Carlsberg. The protein conformation is very similar to that of the enzyme without CsCl in acetonitrile. 11 defined sites for Cs+ cations and 8 Cl- anions around the protein molecule, although most of these have partial occupancy and may represent nonspecific binding sites. Two Cs+ and two Cl- ions are close to the mouth of the active site cleft, where they may affect catalysis. CsCl-treated subtilisin crystals transferred to acetonitrile show catalytic activity several fold higher than the reference crystals containing Na+ [Cianci 2010]
Cloning in Bacillus licheniformis: cloning in Escherichia coli strain DH5alpha and Saccharomyces cerevisiae strain YPH499, recombinant expression of wild-type and mutant enzymes in Bacillus megaterium strain WH320 from a shuttle expression vector carrying a ribosome-binding site and a signal sequence of extracellular metalloprotease from Bacillus megaterium downstream of xylose isomerase promoter [Fuchita 2012]; recombinant expression of mutant enzyme sin Bacillus subtilis strain DB104, subcloning in Escherichia coli strain DH5alpha [Despotovic 2013]
Purification in Bacillus licheniformis: by ammonium sulfate precipitation followed by gel filtration [Srimathi 2006]
Application in Bacillus licheniformis: synthesis (production of (R)-2-benzyl-3-[[1-methyl-1-((morpholin-4-yl)-carbonyl)ehtyl]sulfonyl]propionic acid-ethyl ester, which was prepared as an intermediate for the renin inhibitors ciprokiren and remikiren) [Doswald 1994]; synthesis (production of (S)-2-benzyl-3-(tert-butylsulfonyl)propionic acid, which was prepared as an intermediate for the renin inhibitor remikiren) [Doswald 1994]; synthesis (production of phenylalanine, which is used as an intermediate for the synthesis of aspartame) [Ricks 1992]; synthesis (conjugation of enzyme with comb-shaped poly-(ethylen glycol) and solubilization in ionic liquids without adding water. Enzyme exhibits higher transesterification activity in solution of [Eminm][Tf2N] than in toluene. No enzymic activity in DMSO, THF, or acetonitrile) [Nakashima 2005]; analysis (analytical on-line liquid chromatography/bioassay with which both chemical and biological information on inhibitory effect of proteins in mixtures can be obtained simultaneously. Assay consists of protein separation using gel filtrationand subsequent homogeneous assay to distinct between active enzyme inhibitors and non-active compounds) [Hirata 2005]; biocatalyst preparations which are capable of yielding higher/adequate transesterifaction activity of subtilisin in ionic liquids [Shah 2007]; ability of poly(ethylene)-glycol-modification to systematically modulate the structural dynamics of subtilisin Carlsberg in 1,4-dioxane. At increasing levels of modification the enzyme becomes more flexible, thus catalytically more active. In contrast, increasing the enzyme flexibility through poly(ethylene)-glycol-modification reduces the enzyme enantioselectivity [Castillo 2008]; industry improving the kinetic, thermal and thermodynamic stability of subtilisin Carlsberg by means of simple, inexpensive but effective covalent coupling to oxidized sucrose polymers of varying sizes as well as polyglutaraldehyde. Stability is comparable to the most stabilized subtilisin variants obtained by site-directed mutagenesis [Srimathi 2006]; predicting protein interaction interfaces from sequences by using PAM matrix (PIFPAM) and subtilisin Carlsberg (1CSE chain E) as a reference sequence. The advantage of PIFPAM is that it is capable of predicting interaction interfaces from sequences without 3D structure information [Xie 2008]; the subtilisin Karlsberg complex with sodium dodecyl sulfate in anhydrous organic solvents is an effective catalyst of peptide synthesis with multifunctional amino acids in positions P 1 and (Glu, Arg, and Asp) containing unprotected side ionogenic groups [Anikina 2006]
Application in Bacillus licheniformis: food industry (alcalase-hydrolyzed potato protein has both antioxidant and emulsifying properties which may be of potential use in meat emulsion manufacturing) [Nieto 2009]; detergent (the enzyme subtilisin Carlsberg is industrially applied as an ingredient in various detergent products) [Dorau 2018]; synthesis (the enzyme subtilisin Carlsberg (SC) is industrially applied or synthetic organic chemistry applications, it has been used to enrich the S enantiomer of a racemic alcohol mixture by dynamic kinetic resolution (DKR) systems by combining SC with a ruthenium complex in organic solvent) [Dorau 2018]; synthesis (the engineered enzyme displays synthetically useful enantioselectivity for most of the secondary alcohols tested. The enantioselectivity of ISCBLS is in particular good to high for m- or p-substituted 1-phenylethanols. The dynamic kinetic resolutions of these secondary alcohols by the combination of ISCBLS and a ruthenium-based racemization catalyst provide the products of (S)-configuration with good results (80-94% yield, 90-99% enantiomeric excess). Enzyme CBLS is of great use as the enantiocomplementary counterpart of (R)-selective lipase for the dynamic kinetic resolution of secondary alcohols) [Kim 2017]
Names used in Bacillus licheniformis: aqualysin [Eschenburg 1998]; mesenteroicopeptidase [Eschenburg 1998]; Proteinase K [Eschenburg 1998]; savinaseTM [Eschenburg 1998]; subtilisin Carlsberg [Eschenburg 1998, Schmitke 1998, Zacharis 1999, Shah 2007, Castillo 2008, Castillo 2006, Srimathi 2006, Fasoli 2006, Shaw 2007, Nakashima 2006, Xie 2008, Fasoli 2009, Cianci 2010, Bansal 2010, Fuchita 2012, Despotovic 2013, Abdizadeh 2015, Dorau 2018]; Subtilisin DY [Eschenburg 1998]; thermitase [Eschenburg 1998, Almog 2008]; EC 3.4.21.14 (formerly included in) [Schmitke 1998]; trans-cinnamoyl-subtilisin (acyl-enzyme covalent intermediate of the serine protese subtilisin Carlsberg) [Schmitke 1998]; SBc [Castillo 2008]; subtilisin C. [Castillo 2006, Fasoli 2006, Bansal 2010]; EC 3.4.21.14 (formerly) [Fasoli 2006]; subtilisin Karlsberg [Anikina 2006]; Alcalase [Zhou 2010, Lu 2010, Nieto 2009, Falus 2016]; subtilisin A [Pietrusewicz 2009, Falcioni 2010, Boeriu 2010, Addae 2011, Falus 2016]; subC [Dorau 2018]
Temperature Range [°C] in Bacillus licheniformis: 55 76.6 [Srimathi 2006]
pH Optimum in Bacillus licheniformis: 10.5 native subtilisin and its modified counterparts [Srimathi 2006]
pH Range in Bacillus licheniformis: 3.5 11 native subtilisin and its modified counterparts [Srimathi 2006]

Protein in Bacillus subtilis: studied in [Ottesen 1970, Stahl 1984, Gololobov 1992, Chu 1995, Vartak 1980a, Vartak 1980b, Dahlen 1997, Jan 2000, Glowacka 2005, Choi 2005, Almog 2008, Anikina 2006, Rai 2010, Tang 2019]; subtilisin DY (a natural mutant of subtilisin Carlsberg) [Nedkov 1985, Betzel 1993, Genov 1982, Ricchelli 1982]; thermostable soil isolate from the Tharparkar desert of Pakistan [Kamal 1995]; harboring the subtilisin gene ligated into plasmid pUB110 [Eder 1993]; a clone producing Q103R subtilisin E [Economou 1992]; Bacillus subtilis enzyme, pro-subtilisin E produced in Escherichia coli [Ohta 1990]; subtilisin E [Subbian 2004]; var. Carlsberg, commercial preparation, Novo Industrial, with spec. activity 2.5 AU per ml [Hou 2006]; growth on soy peptone medium [Uchida 2004]; strains BAL941, BAL1190 and BAL2838 [Lanigan-Gerdes 2007]; B6VFQ8 (JB1) [Sung 2010]; QK02 [Yan 2009]; aprE (Q84F18) [Ghasemi 2012]; sub (Q45681) [Martinez 2011]; aprE (P04189) (gene aprE) [Li 2012, Li 2014]; vpr (P29141) [Oskarsson 2019]; aprE (P04189) [Price 2019]; Q7WVA6 [Zhou 2017]
Substrates and products in Bacillus subtilis: reactions catalyzed: 1. peptide bond hydrolysis, 2. ester bond hydrolysis, 3. transesterification, 4. transpeptidation [Ottesen 1970]; succinyl-Ala-Ala-Pro-Phe 4-nitroanilide + H2O -> succinyl-Ala-Ala-Pro-Phe + 4-nitroaniline [Kamal 1995, Economou 1992]; Ala-Ala-Pro-Phe 4-nitroanilide + H2O -> ? [Economou 1992]; random mutagenesis to enhance the activity of subtilisin in organic solvents [Economou 1992]; influence of substrate structure of N-protected peptide nitroanilides of the types: benzyloxycarbonyl-A2-A1 4-nitroanilide, benzyloxycarbonyl-A3-A2-A1 4-nitroanilide, benzyloxycarbonyl-A4-A3-A2-A1 4-nitroanilide, subsite S1 is of broad selectivity: preference for hydrophobic amino acid residues (i.e. leucine and phenylalanine) the beta-branched and the basic amino acid residues cannot interact with the S1 subsite and the hydrolysis of the corresponding peptides occurs exclusively at the A2-A1 bond. If S1/A1 interactions are weak (Ala, norvaline, norleucine) the amino acid residue A1 can interact with subsites S1 and S1' resulting in the hydrolysis of two bonds (A1 4-nitroanilide and A2-A1). The subsite S2 reveals a preference for small amino acid residues [Gololobov 1992]; acetyl-L-Phe + ethanol <=> acetyl-L-Phe ethyl ester + H2O [Glowacka 2005]; acetyl-L-Phe ethyl ester + H2O <=> acetyl-L-Phe + ethanol [Glowacka 2005]; acetyl-L-Tyr + ethanol <=> acetyl-L-Tyr ethyl ester + H2O [Glowacka 2005]; acetyl-L-Tyr ethyl ester + H2O <=> acetyl-L-Tyr + ethanol [Glowacka 2005]; benzoyl-L-Arg + ethanol <=> benzoyl-L-Arg ethyl ester + H2O [Glowacka 2005]; Benzoyl-L-Arg ethyl ester + H2O <=> Benzoyl-L-Arg + ethanol [Glowacka 2005]; Urea-denatured hemoglobin + H2O -> ? [Glowacka 2005]; benzyloxycarbonyl-L-Asp methyl ester + serine amide -> benzyloxycarbonyl-L-Asp-L-Ser-NH2 + methanol [Hou 2006]; casein + H2O -> ? [Uchida 2004, Rai 2010, Price 2019]; does not cleave proPhrE [Lanigan-Gerdes 2007]; proCSF + H2O -> CSF [Lanigan-Gerdes 2007]; proPhrA + H2O -> PhrA [Lanigan-Gerdes 2007]; Glp-Ala-Ala-Leu-p-nitroanilide + H2O -> ? [Anikina 2006]; Z-Ala-Ala-Leu-p-nitroanilide + H2O -> ? [Anikina 2006]; Ala-Ala-Phe 7-amido-4-methylcoumarin + H2O -> ? [Sung 2010]; azocasein + H2O -> ? [Sung 2010]; Bovine serum albumin + H2O -> ? [Sung 2010, Rai 2010]; Fibrinogen + H2O -> ? [Sung 2010]; Gelatin + H2O -> ? [Sung 2010, Rai 2010]; Fibrin + H2O -> ? [Yan 2009]; chicken-feather keratin + H2O -> ? [Rai 2010]; Hemoglobin + H2O -> ? [Rai 2010]; D-Val-Leu-Lys p-nitroanilide + H2O -> D-Val-Leu-Lys + p-nitroaniline [Ghasemi 2012]
Substrates and products in Bacillus subtilis: the enzyme shows activity towards complex substrates, e.g. skimmed milk [Li 2012, Li 2014]; succinyl-L-Ala-L-Ala-L-Pro-L-Phe-4-methyl-coumaryl-7-amide + H2O -> succinyl-L-Ala-L-Ala-L-Pro-L-Phe + 7-amino-4-methylcoumarin [Li 2012, Li 2014]; alpha-casein + H2O -> ? (SES7 clleavage pattern, overview) [Tang 2019]; beta-casein + H2O -> ? (SES7 clleavage pattern, overview) [Tang 2019]; the wild-type enzyme performs autoproteolysis, while the enzyme mutant S221C does not. The cleavage patterns of SES7 is determined by hydrolysates peptide profile, it prefers amino acids Q, T, P, or L at P3, P, V and Q at P2, K, L, N, Q, or F at P1, and F, S, or A at P1' [Tang 2019]; N-succinyl-Ala-Ala-Pro-Phe-4-nitroanilide + H2O -> N-succinyl-Ala-Ala-Pro-Phe + 4-nitroaniline [Oskarsson 2019]; performance of a thrombolytic activity assay [Zhou 2017]
Cofactors in Bacillus subtilis: does not depend on a cofactor [Almog 2008]
Metals and ions in Bacillus subtilis: Ca2+ (five binding sites, important for correct folding) [Almog 2008]; Cu2+ (100% inhibition) [Rai 2010]; Mg2+ (100% inhibition) [Rai 2010]; Ca2+ (importance of calcium in the medium after enzyme induction, both for stability of the proteinase and cell health. The two calcium binding sites have apparent binding constants in the mM range. Binding of calcium to the weaker of those two sites only affects resistance of the enzyme against irreversible thermal inactivation. Kinetics) [Oskarsson 2019]
Activators (+) in Bacillus subtilis: dichloroisocoumarin [Lanigan-Gerdes 2007]; sigma-H is required for full expression of the CSF-processing protease [Lanigan-Gerdes 2007]
Inhibitors (-) in Bacillus subtilis: phenylmethanesulfonyl fluoride [Ottesen 1970, Kamal 1995]; 3,4-dichloroisocoumarin [Kamal 1995]; PMSF [Chu 1995, Rai 2010]; 5-Dimethylaminonaphthalene-1-sulfonate (circular-dichroism and fluorescence studies of 5-dimethylaminonaphthalene-1-sulfonyl derivative of subtilisin indicate a closely similar structure to that of native subtilisin) [Genov 1982]; PMSF (circular-dichroism and fluorescence studies of PMSF derivative of subtilisin indicate a closely similar structure to that of native subtilisin) [Genov 1982]; Inhibitor from Vigna unguiculata subsp. cylindrica inactive with other enzymes [Vartak 1980a]; Inhibitor from Vigna unguiculata subsp. cylindrica (properties and kinetics of the inhibitor) [Vartak 1980b]; human proteinase inhibitor 9 (PI9, serine proteinase inhibitor) [Dahlen 1997]; not inhibitory: sodium dodecylsulfate at 1 mM [Uchida 2004]; phenylmethylsulfonyl fluoride (1 mM, 5% residual activity) [Uchida 2004]; Zn2+ (1 mM, 59% residual activity) [Uchida 2004]; Phenylmethylsulphonyl fluoride [Lanigan-Gerdes 2007]; 1,10-phenanthroline (at 37°C and pH of 7.5, 0.1 mM inhibits prosubtilisin JB1 by 40%) [Sung 2010]; antipain (at 37°C and pH of 7.5, 0.1 mM inhibits prosubtilisin JB1 by 75%) [Sung 2010]; Brij 35 (at 37°C and pH of 7.5, 0.01% reduces prosubtilisin JB1 relative activity to 30% and 0.05% reduces prosubtilisin JB1 relative activity to 70%) [Sung 2010]; Ca2+ (at 37°C and pH of 7.5, 1 mM reduces prosubtilisin JB1 relative activity to 57% and 5 mM reduces prosubtilisin JB1 relative activity to 45%) [Sung 2010]; chymostatin (at 37°C and pH of 7.5, 0.1 mM inhibits prosubtilisin JB1 by 95%) [Sung 2010]; Co2+ (at 37°C and pH of 7.5, 1 mM reduces prosubtilisin JB1 relative activity to 14% and 5 mM reduces prosubtilisin JB1 relative activity to 24%) [Sung 2010]; Cu2+ (at 37°C and pH of 7.5, with 1 mM results in an almost complete reduction of prosubtilisin JB1 activity, 5 mM reduces prosubtilisin JB1 relative activity to 19%) [Sung 2010]; E-64 (at 37°C and pH of 7.5, 0.1 mM inhibits prosubtilisin JB1 by 31%) [Sung 2010]; E-64c (at 37°C and pH of 7.5, 0.1 mM inhibits prosubtilisin JB1 by 25%) [Sung 2010]; EDTA (at 37°C and pH of 7.5, 0.1 mM inhibits prosubtilisin JB1 by 52%) [Sung 2010]; EGTA (at 37°C and pH of 7.5, 0.1 mM inhibits prosubtilisin JB1 by 34%) [Sung 2010]; Hg+ (at 37°C and pH of 7.5, 1 mM reduces prosubtilisin JB1 relative activity to 33% and 5 mM reduces prosubtilisin JB1 relative activity to 22%) [Sung 2010]
Inhibitors (-) in Bacillus subtilis: K+ (at 37°C and pH of 7.5, with 1 mM results in an almost complete reduction of prosubtilisin JB1 activity, 5 mM reduces prosubtilisin JB1 relative activity to 53%) [Sung 2010]; Mg2+ (at 37°C and pH of 7.5, 1 mM reduces prosubtilisin JB1 relative activity to 79% and 5 mM reduces prosubtilisin JB1 relative activity to 48%) [Sung 2010]; at 37°C and pH of 7.5, 0.1 mM leupeptin does not inhibit prosubtilisin JB1 [Sung 2010]; N-ethylmaleimide (at 37°C and pH of 7.5, 0.1 mM inhibits prosubtilisin JB1 by 15%) [Sung 2010]; pepstatin A (at 37°C and pH of 7.5, 0.1 mM inhibits prosubtilisin JB1 by 48%) [Sung 2010]; phenylmethylsulfonyl fluoride (at 37°C and pH of 7.5, 0.1 mM inhibits prosubtilisin JB1 by 79%) [Sung 2010]; Sodium dodecyl sulfate (at 37°C and pH of 7.5, 0.01% reduces prosubtilisin JB1 relative activity to 52% and 0.05% reduces prosubtilisin JB1 relative activity to 29%) [Sung 2010]; Triton X-100 (at 37°C and pH of 7.5, 0.01% reduces prosubtilisin JB1 relative activity to 92% and 0.05% reduces prosubtilisin JB1 relative activity to 69%) [Sung 2010]; Tween 20 (at 37°C and pH of 7.5, 0.01% reduces prosubtilisin JB1 relative activity to 53% and 0.05% reduces prosubtilisin JB1 relative activity to 70%) [Sung 2010]; Zn2+ (at 37°C and pH of 7.5, 1 mM reduces prosubtilisin JB1 relative activity to 30%, with 5 mM results in an almost complete reduction of prosubtilisin JB1 activity) [Sung 2010]; 4-bromophenacyl bromide [Rai 2010]; iodoacetamide [Rai 2010]; guanidinium hydrochloride [Li 2014]; SDS [Li 2014]; angiotensin-converting enzyme (IC50 is 0.067 mg/ml) [Tang 2019]; neurolysin (IC50 is 0.263 mg/ml) [Tang 2019]; enzyme destabilization in the presence of EDTA is due to chelation of a tightly bound calcium ion by EDTA, rather than destabilizing effects caused by EDTA on the structure [Oskarsson 2019]
Ki in Bacillus subtilis: 0.0000000036 mM for human proteinase inhibitor 9 (pH 7.5, 25°C) [Dahlen 1997]
IC50 in Bacillus subtilis: 700 mM for guanidinium hydrochloride (pH 7.5, 37°C, recombinant wild-type enzyme) [Li 2014]; 960 mM for guanidinium hydrochloride (pH 7.5, 37°C, recombinant mutant N218S) [Li 2014]; 1260 mM for guanidinium hydrochloride (pH 7.5, 37°C, recombinant mutant T224A) [Li 2014]; 2730 mM for guanidinium hydrochloride (pH 7.5, 37°C, recombinant mutant S62I/A153V/G166S/I205V) [Li 2014]; 3070 mM for guanidinium hydrochloride (pH 7.5, 37°C, recombinant mutant S62I/A153V/G166S/T224A/T240S) [Li 2014]; 4650 mM for guanidinium hydrochloride (pH 7.5, 37°C, recombinant mutant S62I/A153V/G166S/I205V/N218S/T224A) [Li 2014]
KM in Bacillus subtilis: the temperature dependence of the kinetics and thermodynamic parameters suggest that the enzyme exists in two, i.e. cold and hot forms, at 22°C the cold form turns into the hot one possibly owing to a conformational change [Gololobov 1992]; 0.09 mM for Urea-denatured hemoglobin (30°C, pH 8.0) [Glowacka 2005]; 0.22 mM for acetyl-L-Phe ethyl ester (30°C, pH 8.0) [Glowacka 2005]; 0.37 mM for acetyl-L-Tyr ethyl ester (30°C, pH 8.0) [Glowacka 2005]; 0.85 mM for acetyl-L-Phe (30°C, pH 8.0) [Glowacka 2005]; 2.1 mM for benzoyl-L-Arg ethyl ester (30°C, pH 8.0) [Glowacka 2005]; 4 mM for acetyl-L-Tyr (30°C, pH 8.0) [Glowacka 2005]; 0.13 mM for Glp-Ala-Ala-Leu-p-nitroanilide (in 2% DMSO) [Anikina 2006]; 0.14 mM for Z-Ala-Ala-Leu-p-nitroanilide (in 20% DMSO) [Anikina 2006]; 0.18 mM for Glp-Ala-Ala-Leu-p-nitroanilide (in 2% DMF) [Anikina 2006]; 0.19 mM for Z-Ala-Ala-Leu-p-nitroanilide (in 20% DMF) [Anikina 2006]; 0.059 mM for casein (pH 10, 45°C, Vmax: 0.336 mg/min) [Rai 2010]; Michaelis-Menten kinetics and thermodynamics [Oskarsson 2019]; 0.115 mM for N-succinyl-Ala-Ala-Pro-Phe-4-nitroanilide (recombinant enzyme, 5°C, pH 8.6) [Oskarsson 2019]; 0.133 mM for N-succinyl-Ala-Ala-Pro-Phe-4-nitroanilide (recombinant enzyme, 25°C, pH 9.4) [Oskarsson 2019]; 0.178 mM for N-succinyl-Ala-Ala-Pro-Phe-4-nitroanilide (recombinant enzyme, 25°C, pH 8.6) [Oskarsson 2019]; 0.198 mM for N-succinyl-Ala-Ala-Pro-Phe-4-nitroanilide (recombinant enzyme, 25°C, pH 7.4) [Oskarsson 2019]; 0.227 mM for N-succinyl-Ala-Ala-Pro-Phe-4-nitroanilide (recombinant enzyme, 45°C, pH 8.6) [Oskarsson 2019]

References:
[Ottesen 1970] Ottesen, M.; Svendsen, I. The subtilisins (1970), Methods Enzymol., 19, 199-215.
[Nedkov 1985] Nedkov, P.; Oberthur, W.; Braunitzer, G. Determination of the complete amino-acid sequence of subtilisin DY and its comparison with the primary structures of the subtilisins BPN, Carlsberg and amylosacchariticus (1985), Biol. Chem. Hoppe-Seyler, 366, 421-430.
[Kamal 1995] Kamal, M.; Höög, J.O.; Kaiser, R.; Shafqat, J.; Razzaki, T.; Zaidi, Z.H.; Jörnvall, H. Isolation, characterization and structure of subtilisin from a thermostable Bacillus subtilis isolate (1995), FEBS Lett., 374, 363-366.
[Stahl 1984] Stahl, M.L.; Ferrari, E. Replacement of the Bacillus subtilis subtilisin structural gene with an In vitro-derived deletion mutation (1984), J. Bacteriol., 158, 411-418.
[Eder 1993] Eder, J.; Rheinnecker, M.; Fersht, A.R. Folding of subtilisin BPN: characterization of a folding intermediate (1993), Biochemistry, 32, 18-26.
[Betzel 1993] Betzel, C.; Visanji, M.; Eschenburg, S.; Wilson, K.S.; Peters, K.; Fittkau, S.; Singh, T.P.; Genov, N. Crystallization and preliminary X-ray analysis of subtilisin DY, a natural mutant of subtilisin Carlsberg (1993), Arch. Biochem. Biophys., 302, 499-502.
[Economou 1992] Economou, C.; Chen, K.; Arnold, F.H. Random mutagenesis to enhance the activity of subtilisin in organic solvents: characterization of Q103R subtilisin E (1992), Biotechnol. Bioeng., 39, 658-662.
[Ohta 1990] Ohta, Y.; Inouye, M. Pro-subtilisin E: purification and characterization of its autoprocessing to active subtilisin E in vitro (1990), Mol. Microbiol., 4, 295-304.
[Gololobov 1992] Gololobov,M.Y.; Morozova, I.P.; Vojushina, T.L.; Timokhina, E.A.; Stepanov, V.M. Subtilisin from Bacillus subtilis strain 72. The influence of substrate structure, temperature and pH on catalytic properties (1992), Biochim. Biophys. Acta, 1118, 267-276.
[Chu 1995] Chu, N.M.; Chao, Y.; Bi, R.C. The 2 A crystal structure of subtilisin E with PMSF inhibitor (1995), Protein Eng., 8, 211-215.
[Genov 1982] Genov, N.; Shopova, M.; Boteva, R.; Jori, G.; Ricchelli, F. Chemical, photochemical and spectroscopic characterization of an alkaline proteinase from Bacillus subtilis variant DY (1982), Biochem. J., 207, 193-200.
[Ricchelli 1982] Ricchelli, F.; Jori, G.; Filippi, B.; Boteva, R.; Shopova, M.; Genov, N. Effects of pH and urea on the conformational properties of subtilisin DY (1982), Biochem. J., 207, 201-205.
[Vartak 1980a] Vartak, H.G.; Bodhe, A.M.; Paranjpe, S.V.; Jagannathan, V. Proteinase inhibitors from Vigna unguiculata subsp. cylindrica. II. Inhibitors of subtilisin and trypsin (1980), Arch. Biochem. Biophys., 204, 129-133.
[Vartak 1980b] Vartak, H.G.; Rele, M.V.; Jagannathan, V. Proteinase inhibitors from Vigna unguiculata subsp. cylindrica. III. Properties and kinetics of inhibitors of papain, subtilisin, and trypsin (1980), Arch. Biochem. Biophys., 204, 134-140.
[Dahlen 1997] Dahlen, J.R; Foster, D.C; Kisiel, W. Human proteinase inhibitor 9 (PI9) is a potent inhibitor of subtilisin A (1997), Biochem. Biophys. Res. Commun., 238, 329-333.
[Eschenburg 1998] Eschenburg, S.; Genov, N.; Peters, K.; Fittkau, S.; Stoeva, S.; Wilson, K.S.; Betzel, C. Crystal structure of subtilisin DY, random mutant of subtilisin Carlsberg (1998), Eur. J. Biochem., 257, 309-318.
[Jan 2000] Jan, J.; Valle, F.; Bolivar, F.; Merino, E. Characterization of the 5' subtilisin (aprE) regulatory region from Bacillus subtilis (2000), FEMS Microbiol. Lett., 183, 9-14.
[Schmitke 1998] Schmitke, J.L.; Stern, L.J.; Klibanov, A.M. Comparison of x-ray crystal structures of an acyl-enzyme intermediate of subtilisin Carlsberg formed in anhydrous acetonitrile and in water (1998), Proc. Natl. Acad. Sci. USA, 95, 12918-12923.
[Zacharis 1999] Zacharis, E.; Halling, P.J.; Rees, D.G. Volatile buffers can override the "pH memory" of subtilisin catalysis in organic media (1999), Proc. Natl. Acad. Sci. USA, 96, 1201-1205.
[Doswald 1994] Doswald, S.; Estermann, H.; Kupfer, E.; Stadler, H.; Walther, W.; Weisbrod, T.; Wirz, B.; Wostl, W. Large scale preparation of chiral building blocks for the P3 site of renin inhibitors (1994), Bioorg. Med. Chem., 2, 403-410.
[Ricks 1992] Ricks, E.E.; Estrada-Valdes, M.C.; McLean, T.L.; Iacobucci, G.A. Highly enantioselective hydrolysis of (R,S)-phenylalanine isopropyl ester by subtilisin Carlsberg. Continuous synthesis of (S)-phenylalanine in a hollow fibre/liquid membrane reactor (1992), Biotechnol. Prog., 8, 197-203.
[Subbian 2004] Subbian, E.; Yabuta, Y.; Shinde, U. Positive selection dictates the choice between kinetic and thermodynamic protein folding and stability in subtilases (2004), Biochemistry, 43, 14348-14360.
[Nakashima 2005] Nakashima, K.; Maruyama, T.; Kamiya, N.; Goto, M. Comb-shaped poly(ethylene glycol)-modified subtilisin Carlsberg is soluble and highly active in ionic liquids (2005), Chem. Commun. (Camb.), 2005, 4297-4299.
[Glowacka 2005] Glowacka, A.E.; Podstawka, E.; Szczesna-Antczak, M.H.; Kalinowska, H.; Antczak, T. Kinetic and molecular properties of Bacillus subtilis IBTC-3 subtilisin (2005), Comp. Biochem. Physiol. B, 140, 321-331.
[Hirata 2005] Hirata, J.; Chung, L.P.; Ariese, F.; Irth, H.; Gooijer, C. Coupling of size-exclusion chromatography to a continuous assay for subtilisin using a fluorescence resonance energy transfer peptide substrate: testing of two standard inhibitors (2005), J. Chromatogr. A, 1081, 140-144.
[Choi 2005] Choi, N.; Ju, S.; Lee, T.Y.; Yoon, K.; Chang, K.; Maeng, P.J.; Kim, S. Miniscale identification and characterization of subtilisins from Bacillus sp. strains (2005), J. Microbiol. Biotechnol., 15, 537-543.
[Hou 2006] Hou, R.Z.; Yang, Y.; Huang, Y.B.; Wang, H.; Zhang, N.; Liu, Y.J.; Zhang, X.Z.; Li, G. Alcalase-catalyzed, kinetically controlled synthesis of a precursor dipeptide of RGDS in organic solvents (2006), Prep. Biochem. Biotechnol., 36, 93-105.
[Uchida 2004] Uchida, H.; Kondo, D.; Yamashita, S.; Tanaka, T.; Tran, L.H.; Nagano, H.; Uwajima, T. Purification and properties of a protease produced by Bacillus subtilis CN2 isolated from a Vietnamese fish sauce (2004), World J. Microbiol. Biotechnol., 20, 579-582.
[Almog 2008] Almog, O.; Kogan, A.; de Leeuw, M.; Gdalevsky, G.Y.; Cohen-Luria, R.; Parola, A.H. Structural insights into cold inactivation of tryptophanase and cold adaptation degrees of subtilisin S41: Minireview (2008), Biopolymers, 89, 354-359.
[Shah 2007] Shah, S.; Gupta, M.N. Obtaining high transesterification activity for subtilisin in ionic liquids (2007), Biochim. Biophys. Acta, 1770, 94-98.
[Castillo 2008] Castillo, B.; Sola, R.J.; Ferrer, A.; Barletta, G.; Griebenow, K. Effect of PEG modification on subtilisin Carlsberg activity, enantioselectivity, and structural dynamics in 1,4-dioxane (2008), Biotechnol. Bioeng., 99, 9-17.
[Castillo 2006] Castillo, B.; Bansal, V.; Ganesan, A.; Halling, P.; Secundo, F.; Ferrer, A.; Griebenow, K.; Barletta, G. On the activity loss of hydrolases in organic solvents: II. a mechanistic study of subtilisin Carlsberg (2006), BMC Biotechnol., 6, 51.
[Srimathi 2006] Srimathi, S.; Jayaraman, G.; Narayanan, P.R. Improved thermodynamic stability of subtilisin Carlsberg by covalent modification (2006), Enzyme Microb. Technol., 39, 301-307.
[Fasoli 2006] Fasoli, E.; Castillo, B.; Santos, A.; Silva, E.; Ferrer, A.; Rosario, E.; Griebenow, K.; Secundo, F.; Barletta, G.L. Activation of subtilisin Carlsberg in organic solvents by methyl-beta -cyclodextrin: Lyoprotection versus substrate and product-complex effect (2006), J. Mol. Catal. B, 42, 20-26.
[Shaw 2007] Shaw, A.K.; Pal, S.K. Activity of Subtilisin Carlsberg in macromolecular crowding (2007), J. Photochem. Photobiol. B, Biol., 86, 199-206.
[Lanigan-Gerdes 2007] Lanigan-Gerdes, S.; Dooley, A.N.; Faull, K.F.; Lazazzera, B.A. Identification of subtilisin, Epr and Vpr as enzymes that produce CSF, an extracellular signalling peptide of Bacillus subtilis (2007), Mol. Microbiol., 65, 1321-1333.
[Nakashima 2006] Nakashima, K.; Maruyama, T.; Kamiya, N.; Goto, M. Homogeneous enzymatic reactions in ionic liquids with poly(ethylene glycol)-modified subtilisin (2006), Org. Biomol. Chem., 4, 3462-3467.
[Xie 2008] Xie, B.B.; Chen, X.L.; Zhang, X.Y.; He, H.L.; Zhang, Y.Z.; Zhou, B.C. Predicting protein interaction interfaces from protein sequences: Case studies of subtilisin and phycocyanin (2008), Proteins, 71, 1461-1474.
[Anikina 2006] Anikina, O.M.; Semashko, T.A.; Oksenoit, E.S.; Lysogorskaya, E.N.; Filippova, I.Y. Native subtilisin Karlsberg and modified subtilisin 72 as effective catalysts of peptide bond formation in organic media (2006), Russ. J. Bioorg. Chem., 32, 116-121.
[Sung 2010] Sung, J.H.; Ahn, S.J.; Kim, N.Y.; Jeong, S.K.; Kim, J.K.; Chung, J.K.; Lee, H.H. Purification, molecular cloning, and biochemical characterization of subtilisin JB1 from a newly isolated Bacillus subtilis JB1 (2010), Appl. Biochem. Biotechnol., 162, 900-911.
[Fasoli 2009] Fasoli, E.; Ferrer, A.; Barletta, G. Hydrogen/deuterium exchange study of subtilisin carlsberg during prolonged exposure to organic solvents (2009), Biotechnol. Bioeng., 102, 1025-1032.
[Zhou 2010] Zhou, F.; Xue, Z.; Wang, J. Antihypertensive effects of silk fibroin hydrolysate by alcalase and purification of an ACE inhibitory dipeptide (2010), J. Agric. Food Chem., 58, 6735-6740.
[Lu 2010] Lu, J.; Ren, D.F.; Xue, Y.L.; Sawano, Y.; Miyakawa, T.; Tanokura, M. Isolation of an Antihypertensive Peptide from Alcalase Digest of Spirulina platensis (2010), J. Agric. Food Chem., 58, 7166-7171.
[Cianci 2010] Cianci, M.; Tomaszewski, B.; Helliwell, J.R.; Halling, P.J. Crystallographic analysis of counterion effects on subtilisin enzymatic action in acetonitrile (2010), J. Am. Chem. Soc., 132, 2293-2300.
[Pietrusewicz 2009] Pietrusewicz, E.; Sienczyk, M.; Oleksyszyn, J. Novel diphenyl esters of peptidyl alpha-aminoalkylphosphonates as inhibitors of chymotrypsin and subtilisin (2009), J. Enzyme Inhib. Med. Chem., 24, 1229-1236.
[Bansal 2010] Bansal, V.; Delgado, Y.; Fasoli, E.; Ferrer, A.; Griebenow, K.; Secundo, F.; Barletta, G.L. Effect of prolonged exposure to organic solvents on the active site environment of subtilisin Carlsberg (2010), J. Mol. Catal. B, 64, 38-44.
[Yan 2009] Yan, F.; Yan, J.; Sun, W.; Yao, L.; Wang, J.; Qi, Y.; Xu, H. Thrombolytic effect of Subtilisin QK on carrageenan induced thrombosis model in mice (2009), J. Thromb. Thrombolysis, 28, 444-448.
[Nieto 2009] Nieto, G.; Castillo, M.; Xiong, Y.L.; Alvarez, D.; Payne, F.A.; Garrido, M.D. Antioxidant and emulsifying properties of alcalase-hydrolyzed potato proteins in meat emulsions with different fat concentrations (2009), Meat Sci., 283, 24-30.
[Rai 2010] Rai, S.; Mukherjee, A. Statistical optimization of production, purification and industrial application of a laundry detergent and organic solvent-stable subtilisin-like serine protease (Alzwiprase) from Bacillus subtilis DM-04 (2010), Biochem. Eng. J., 48, 173-180.
[Falcioni 2010] Falcioni, F.; Housden, H.R.; Ling, Z.; Shimizu, S.; Walker, A.J.; Bruce, N.C. Soluble, folded and active subtilisin in a protic ionic liquid (2010), Chem. Commun. (Camb. ), 46, 749-751.
[Boeriu 2010] Boeriu, C.; Frissen, A.; Boer, E.; Van Kekem, K.; Van Zoelen, D.; Eggen, I. Optimized enzymatic synthesis of C-terminal peptide amides using subtilisin A from Bacillus licheniformis (2010), J. Mol. Catal. B, 66, 33-42.
[Ghasemi 2012] Ghasemi, Y.; Dabbagh, F.; Ghasemian, A. Cloning of a fibrinolytic enzyme (Subtilisin) gene from Bacillus subtilis in Escherichia coli (2012), Mol. Biotechnol., 52, 1-7.
[Addae 2011] Addae, J.I.; Stone, T.W. The serine protease subtilisin suppresses epileptiform activity in rat hippocampal slices and neocortex in vivo (2011), Neuroscience, 199, 64-73.
[Martinez 2011] Martinez, R.; Schwaneberg, U.; Roccatano, D. Temperature effects on structure and dynamics of the psychrophilic protease subtilisin S41 and its thermostable mutants in solution (2011), Protein Eng. Des. Sel., 24, 533-544.
[Fuchita 2012] Fuchita, N.; Arita, S.; Ikuta, J.; Miura, M.; Shimomura, K.; Motoshima, H.; Watanabe, K. Gly or Ala substitutions for Pro210Thr211Asn212 at the beta8-beta9 turn of subtilisin Carlsberg increase the catalytic rate and decrease thermostability (2012), Biochim. Biophys. Acta, 1824, 620-626.
[Li 2012] Li, Z.; Roccatano, D.; Lorenz, M.; Schwaneberg, U. Directed evolution of subtilisin E into a highly active and guanidinium chloride- and sodium dodecylsulfate-tolerant protease (2012), ChemBioChem, 13, 691-699.
[Despotovic 2013] Despotovic, D.; Vojcic, L.; Blanusa, M.; Maurer, K.H.; Zacharias, M.; Bocola, M.; Martinez, R.; Schwaneberg, U. Redirecting catalysis from proteolysis to perhydrolysis in subtilisin Carlsberg (2013), J. Biotechnol., 167, 279-286.
[Li 2014] Li, Z.; Roccatano, D.; Lorenz, M.; Martinez, R.; Schwaneberg, U. Insights on activity and stability of subtilisin E towards guanidinium chloride and sodium dodecylsulfate (2014), J. Biotechnol., 169, 87-94.
[Abdizadeh 2015] Abdizadeh, H.; Guven, G.; Atilgan, A.R.; Atilgan, C. Perturbation response scanning specifies key regions in subtilisin serine protease for both function and stability (2015), J. Enzyme Inhib. Med. Chem., 30, 867-873.
[Falus 2016] Falus, P.; Cerioli, L.; Bajnoczi, G.; Boros, Z.; Weiser, D.; Nagy, J.; Tessaro, D.; Servi, S.; Poppe, L. A continuous-flow cascade reactor system for subtilisin A-catalyzed dynamic kinetic resolution of N-tert-butyloxycarbonylphenylalanine ethyl thioester with benzylamine (2016), Adv. Synth. Catal., 358, 1608-1617 .
[Tang 2019] Tang, H.; Zhang, J.; Shi, K.; Aihara, H.; Du, G. Insight into subtilisin E-S7 cleavage pattern based on crystal structure and hydrolysates peptide analysis (2019), Biochem. Biophys. Res. Commun., 512, 623-628 .
[Oskarsson 2019] Oskarsson, K.R.; Kristjansson, M.M. Improved expression, purification and characterization of VPR, a cold active subtilisin-like serine proteinase and the effects of calcium on expression and stability (2019), Biochim. Biophys. Acta, 1867, 152-162 .
[Dorau 2018] Dorau, R.; Goerbe, T.; Svedendahl Humble, M. Improved enantioselectivity of subtilisin Carlsberg towards secondary alcohols by protein engineering (2018), ChemBioChem, 19, 338-346 .
[Kim 2017] Kim, K.; Lee, E.; Kim, C.; Park, J.; Kim, M.J. Ionic-surfactant-coated subtilisin activity, enantioselectivity, and application to dynamic kinetic resolution of secondary alcohols (2017), Org. Biomol. Chem., 15, 8836-8844 .
[Price 2019] Price, M.A.; Cruz, R.; Baxter, S.; Escalettes, F.; Rosser, S.J. CRISPR-Cas9 in situ engineering of subtilisin E in Bacillus subtilis (2019), PLoS ONE, 14, e0210121 .
[Zhou 2017] Zhou, K.; Dong, Y.; Zheng, H.; Chen, B.; Mao, R.; Zhou, L.; Wang, Y. Expression, fermentation, purification and lyophilisation of recombinant subtilisin QK in Pichia pastoris (2017), Process Biochem., 54, 1-8 .